OptFlux repository model iRsp1095: Sulfur metabolism
Organism: an organism that the file does not name
4 reactions.

reaction | equation | compartment | EC | gene rule | PMID
RXN1310: Thiosulfate/sulfite conversion | Thiosulfate <=> Sulfite + Sulfur | cytosol | - | - | -
RXN1311: Sulfite oxidase | Sulfite + H2O + Oxygen <=> H2O2 + Sulfate | cytosol | - | - | -
RXN0866: sulfite/nitrite reductase | 3 H2O + 3 Oxidizedferredoxin + Hydrogensulfide <=> Sulfite + 8 H + 3 Reducedferredoxin | cytosol | - | - | -
RXN0865: phosphoadenosine phosphosulfate reductase | Thioredoxin + 3'-Phosphoadenylylsulfate <=> Sulfite + 2 H + Thioredoxindisulfide + Adenosine3',5'-bisphosphate | cytosol | - | - | -